RTN4IP1 (reticulon 4 interacting protein 1)
Signalling relations curated in SPIKE. Organism: Homo sapiens.

Interacts with: EXOC7 (IP) [PMID 16189514]; WBP11 (IP) [PMID 16189514, 16713569]